YSW1 (SGD:S000000352)
GO-CAM causal activity model. Organism: Saccharomyces cerevisiae S288C.

Annotated activities:
- YSW1 acts in ascospore-type prospore membrane formation [PMID 19465564]
- YSW1 has no recorded molecular function [GO_REF:0000015]
Other statements:
- YSW1 (located in prospore membrane) [PMID 19465564]
- YSW1 (part of septin complex) [PMID 24390141]